EC 5.6.2.1: DNA topoisomerase

Other names: DNA topoisomerase I; nicking-closing enzyme; omega-protein; relaxing enzyme; swivelase; type I DNA topoisomerase; untwisting enzyme
Class: Isomerases (EC 5.-.-.-) > Isomerases altering macromolecular conformation (EC 5.6.-.-) > Enzymes altering nucleic acid conformation (EC 5.6.2.-)
Reaction catalysed:
- ATP-independent breakage of single-stranded DNA, followed by passage and rejoining
Comments:
- These enzymes bring about the conversion of one topological isomer of DNA into another, e.g., the relaxation of superhelical turns in DNA, the interconversion of simple and knotted rings of single-stranded DNA, and the intertwisting of single-stranded rings of complementary sequences, cf. EC 5.6.2.2.
- Formerly EC 5.99.1.2.
Cofactors recorded on its proteins: Mg(2+) (103), Ca(2+) (7), Mn(2+) (4), Co(2+) (1), Ni(2+) (1), Ba(2+) (1)

Swiss-Prot proteins (141 in 99 organisms):
- Acanthamoeba polyphaga mimivirus (APMV): TOP1E (Q7T6X9), TOP1P (Q5UQB5)
- Aeropyrum pernix (strain ATCC 700893 / DSM 11879 / JCM 9820 / NBRC 100138 / K1): topA (Q9YB01)
- Alkalihalophilus pseudofirmus (strain ATCC BAA-2126 / JCM 17055 / OF4) (Bacillus pseudofirmus): topA (P34184)
- Aquifex aeolicus (strain VF5): topA (O66893)
- Arabidopsis thaliana (Mouse-ear cress): TOP1A (P30181), TOP1B (Q9FJ79), TOP3A (Q9LVP1), At2g32000 (F4ISQ7)
- Archaeoglobus fulgidus (strain ATCC 49558 / DSM 4304 / JCM 9628 / NBRC 100126 / VC-16): topA (O28469)
- Bacillus anthracis: topX (P40114), topB (Q81Z97)
- Bacillus cereus (strain ATCC 10987 / NRS 248): topB (Q73E74)
- Bacillus cereus (strain ATCC 14579 / DSM 31 / CCUG 7414 / JCM 2152 / NBRC 15305 / NCIMB 9373 / NCTC 2599 / NRRL B-3711): topB (Q81IH1)
- Bacillus cereus (strain ZK / E33L): topB (Q63GK5)
- Bacillus licheniformis (strain ATCC 14580 / DSM 13 / JCM 2505 / CCUG 7422 / NBRC 12200 / NCIMB 9375 / NCTC 10341 / NRRL NRS-1264 / Gibson 46): topB (Q65N90)
- Bacillus subtilis (strain 168): topA (P39814), topB (P96583)
- Bacillus thuringiensis (strain Al Hakam): topB (A0R979)
- Bacillus thuringiensis subsp. konkukian (strain 97-27): topB (Q6HP19)
- Borreliella burgdorferi (strain ATCC 35210 / DSM 4680 / CIP 102532 / B31) (Borrelia burgdorferi): topA (O51768)
- Buchnera aphidicola subsp. Acyrthosiphon pisum (strain APS) (Acyrthosiphon pisum symbiotic bacterium): topA (P57371)
- Buchnera aphidicola subsp. Schizaphis graminum (strain Sg): topA (Q8K9P7)
- Caenorhabditis elegans: top-1 (O17966), top-3A (O61660)
- Campylobacter jejuni subsp. jejuni serotype O:2 (strain ATCC 700819 / NCTC 11168): topA (Q9PLZ2)
- Candida albicans (Yeast): TOP1 (Q00313)
- Candidozyma auris (Yeast) (Candida auris): TOP1 (A0A0L0P4F8), TOP3 (A0A0L0P6P7)
- Chlorocebus aethiops (Green monkey) (Cercopithecus aethiops): TOP1 (Q7YR26)
- Cricetulus griseus (Chinese hamster) (Cricetulus barabensis griseus): TOP1 (Q07050)
- Daucus carota (Wild carrot): TOP1 (P93119)
- Dictyostelium discoideum (Social amoeba): top1 (Q54RC3), top3 (Q8T2T7)
- Drosophila melanogaster (Fruit fly): Top1 (P30189), Top3alpha (Q9NG98), Top3beta (O96651)
- Escherichia coli: mbeA (P13658), mobA (P07112)
- Escherichia coli (strain K12): topA (P06612), topB (P14294)
- Fervidobacterium islandicum: topA (O34204)
- Haemophilus influenzae (strain ATCC 51907 / DSM 11121 / KW20 / Rd): topA (P43012), topB (P43704)
- Halalkalibacterium halodurans (strain ATCC BAA-125 / DSM 18197 / FERM 7344 / JCM 9153 / C-125) (Bacillus halodurans): topA (Q9KA23)
- Helicobacter pylori (strain ATCC 700392 / 26695) (Campylobacter pylori): topA (P55991)
- Helicobacter pylori (strain J99 / ATCC 700824) (Campylobacter pylori J99): topA (Q9ZMV7)
- Homo sapiens (Human): TOP1MT (Q969P6), TOP1 (P11387), TOP3A (Q13472), TOP3B (O95985)
- Klebsiella aerogenes (Enterobacter aerogenes): topA (P46155)
- Lactococcus lactis subsp. lactis (strain IL1403) (Streptococcus lactis): topA (Q9CG80)
- Methanocaldococcus jannaschii (strain ATCC 43067 / DSM 2661 / JAL-1 / JCM 10045 / NBRC 100440) (Methanococcus jannaschii): topA (Q59046)
- Methanothermobacter thermautotrophicus (strain ATCC 29096 / DSM 1053 / JCM 10044 / NBRC 100330 / Delta H) (Methanobacterium thermoautotrophicum): topA (O27661)
- Monkeypox virus (MPXV): OPG111 (A0A7H0DN83)
- Mus musculus (Mouse): Top1mt (Q8R4U6), Top1 (Q04750), Top3a (O70157), Top3b (Q9Z321)
- Mycobacterium bovis (strain ATCC BAA-935 / AF2122/97): topA (P0A621)
- Mycobacterium leprae (strain TN): topA (O69548)
- Mycobacterium tuberculosis (strain ATCC 25177 / H37Ra): topA (A5U8X0)
- Mycobacterium tuberculosis (strain ATCC 25618 / H37Rv): topA (P9WG49)
- Mycobacterium tuberculosis (strain CDC 1551 / Oshkosh): topA (P9WG48)
- Mycolicibacterium smegmatis (strain ATCC 700084 / mc(2)155) (Mycobacterium smegmatis): topA (A0R5D9)
- Mycoplasmoides gallisepticum (strain R(low / passage 15 / clone 2)) (Mycoplasma gallisepticum): topA (Q9JN65)
- Mycoplasmoides genitalium (strain ATCC 33530 / DSM 19775 / NCTC 10195 / G37) (Mycoplasma genitalium): topA (P47368)
- Mycoplasmoides pneumoniae (strain ATCC 29342 / M129 / Subtype 1) (Mycoplasma pneumoniae): topA (P78032)
- Mycosarcoma maydis (Corn smut fungus) (Ustilago maydis): TOP1 (P41511)
- Oryza sativa subsp. japonica (Rice): TOP3A (C7J0A2), TOP3B (Q0J0S6)
- Pan troglodytes (Chimpanzee): TOP1MT (A9Q1D5)
- Pasteurella multocida (strain Pm70): topA (Q9CN30), topB (Q9CP53)
- Pseudomonas aeruginosa (strain ATCC 15692 / DSM 22644 / CIP 104116 / JCM 14847 / LMG 12228 / 1C / PRS 101 / PAO1): topA (Q9HZJ5)
- Pyrococcus abyssi (strain GE5 / Orsay): topA (Q9UYS8)
- Pyrococcus furiosus (strain ATCC 43587 / DSM 3638 / JCM 8422 / Vc1): topA (O73954)
- Pyrococcus horikoshii (strain ATCC 700860 / DSM 12428 / JCM 9974 / NBRC 100139 / OT-3): topA (O58356)
- Rabbit fibroma virus (strain Kasza) (RFV) (Shope fibroma virus (strain Kasza)): TOP1 (P16472)
- Rattus norvegicus (Rat): Top1mt (Q6IM78), Top1 (Q9WUL0)
- Rickettsia bellii (strain RML369-C): topA (Q1RIM1)
- Rickettsia conorii (strain ATCC VR-613 / Malish 7): topA (Q92IH1)
- Rickettsia felis (strain ATCC VR-1525 / URRWXCal2) (Rickettsia azadi): topA (Q4UM42)
- Rickettsia prowazekii (strain Madrid E): topA (Q9ZDK2)
- Rickettsia typhi (strain ATCC VR-144 / Wilmington): topA (Q68X45)
- Saccharolobus solfataricus (strain ATCC 35092 / DSM 1617 / JCM 11322 / P2) (Sulfolobus solfataricus): topA (Q97ZJ8)
- Saccharomyces cerevisiae (strain ATCC 204508 / S288c) (Baker's yeast): TOP1 (P04786), TOP3 (P13099)
- Salmonella typhi: topA (P0A2I2), topB (Q8Z6F5)
- Salmonella typhimurium (strain LT2 / SGSC1412 / ATCC 700720): topA (P0A2I1), topB (P40687)
- Schizosaccharomyces pombe (strain 972 / ATCC 24843) (Fission yeast): top1 (P07799), top3 (O60126)
- Shouchella clausii (strain KSM-K16) (Alkalihalobacillus clausii): topB (Q5WAX6)
- Staphylococcus aureus: topA (Q06AK7)
- Staphylococcus aureus (strain COL): topA (Q5HGI2), topB (Q5HDV4)
- Staphylococcus aureus (strain MRSA252): topA (Q6GHI5), topB (Q6GEH9)
- Staphylococcus aureus (strain MSSA476): topA (Q6G9W3), topB (Q6G767)
- Staphylococcus aureus (strain MW2): topA (Q8NWZ9), topB (Q7A075)
- Staphylococcus aureus (strain Mu50 / ATCC 700699): topA (Q99UM1), topB (Q99S17)
- Staphylococcus aureus (strain N315): topA (Q7A5Y5), topB (Q7A455)
- Staphylococcus aureus (strain NCTC 8325 / PS 47): topA (Q2FZ32), topB (Q2FW03)
- Staphylococcus aureus (strain USA300): topA (Q2FHI8), topB (Q2FEN5)
- Staphylococcus aureus (strain bovine RF122 / ET3-1): topA (Q2YXL8), topB (P0C2W6)
- Staphylococcus epidermidis (strain ATCC 12228 / FDA PCI 1200): topA (Q8CSU3), topB (Q8CRF7)
- Staphylococcus epidermidis (strain ATCC 35984 / DSM 28319 / BCRC 17069 / CCUG 31568 / BM 3577 / RP62A): topA (Q5HPU2), topB (Q5HLZ4)
- Staphylococcus haemolyticus (strain JCSC1435): topA (Q4L5V2), topB (Q4L8B8)
- Staphylococcus saprophyticus subsp. saprophyticus (strain ATCC 15305 / DSM 20229 / NCIMB 8711 / NCTC 7292 / S-41): topA (Q49X35), topB (Q49ZH2)
- Streptomyces coelicolor (strain ATCC BAA-471 / A3(2) / M145): topA (Q9X909)
- Synechococcus elongatus (strain ATCC 33912 / PCC 7942 / FACHB-805) (Anacystis nidulans R2): topA (P34185)
- Synechocystis sp. (strain ATCC 27184 / PCC 6803 / Kazusa): topA (P73810)
- Thermoplasma acidophilum (strain ATCC 25905 / DSM 1728 / JCM 9062 / NBRC 15155 / AMRC-C165): topA (Q9HM08)
- Thermotoga maritima (strain ATCC 43589 / DSM 3109 / JCM 10099 / NBRC 100826 / MSB8): topA (P46799)
- Treponema pallidum (strain DSM 117211 / Nichols): topA (O83409)
- Vaccinia virus (strain Ankara) (VACV): TOP1 (Q76ZS7)
- Vaccinia virus (strain Copenhagen) (VACV): OPG111 (P68697)
- Vaccinia virus (strain Western Reserve) (VACV) (Vaccinia virus (strain WR)): OPG111 (P68698)
- Variola virus (isolate Human/India/Ind3/1967) (VARV) (Smallpox virus): OPG111 (P32989)
- Vibrio cholerae serotype O1 (strain ATCC 39315 / El Tor Inaba N16961): topA (Q9KRB2), topB (Q9KQF5)
- Xenopus laevis (African clawed frog): top1 (P41512)
- Xylella fastidiosa (strain 9a5c): XF_a0003 (Q9PHK2), topA (Q9PEV8)
- Xylella fastidiosa (strain Temecula1 / ATCC 700964): topA (Q87AQ6)
- Zymomonas mobilis subsp. mobilis (strain ATCC 31821 / ZM4 / CP4): topA (Q9X3X7)
